Pathway figure: Accentuating CircRNA-miRNA-Transcription Factors Axis: A Conundrum in Cancer Research
Paper: Accentuating CircRNA-miRNA-Transcription Factors Axis: A Conundrum in Cancer Research. Deepti Singh, et al. Front Pharmacol. 2021;12:784801. PMC8787047, F3
Possible Homo sapiens genes, matched automatically to the figure's text: CDK6, CDK4, USF1, SMAD2, SMAD3, SMAD4, YY1, CDH1, CDH2, FOXO3, BAX, MIR143, MTOR, MIR186
Possible Mus musculus genes, matched automatically to the figure's text: Myc, Cdk6, Cdk4, Cdk2, Usf1, Smad2, Smad3, Smad4, Yy1, Wnt1, Wnt3, Cdh1, Cdh2, Foxo3, Bax, Mir143, Mtor, Mir186, ras

Caption: A diagrammatic illustration of the circRNA-miRNA-TF signaling axis in the progression or suppression of cancer. c-Myc, a cell cycle regulator is modulated by circMTO1 and circITCH via sponging miR-9, miR-17/miR-224 resulting in an enhanced p21 level and cell cycle progression. Increased expression of Circ-ZNF609 also promotes cell proliferation via c-Myc. The expression of pro-tumorigenic SNAIL and TWIST is also regulated by circRNA which interacts with the signaling pathways and promotes EMT. For instance, circPRMT5 via sponging miR-30c promotes the expression of SNAIL and TWIST which stimulate EMT via enhancing the expression of N-Cadherin/Vimentin and inhibiting E-CADHERIN. Circ-CTNNB1 binds to DDX3 facilitating the interaction of DDX3 with YY1 thereby transactivating YY1 and enhancing the expression of WNT1 and WNT3 which further bind to Frizzled receptor leading to amplification of Wnt/ß-Catenin pathway. Amplified Wnt/ß-Catenin signaling inhibits GSK3ß mediated destruction of ß-catenin, allowing translocation of cytoplasmic ß-Catenin to nucleus and initiation of transcription of the effectors involved in the process of EMT. circ ß-Catenin act as a decoy for GSK3ß and protects ß-Catenin from the GSK3ß mediated degradation resulting in the promotion of Wnt/ß-Catenin signaling and EMT in HCC. Circ-Foxo3 plays a pro-apoptotic role via sponging miR-22 and miR-138. Circ-UBAP2 and circOMA1 play anti-apoptotic roles by sponging miR-143 and decoying miR-145-5p respectively. The expression of HIF-1α is regulated by PI3K/AKT pathway. HIF-1α promotes the expression of VEGF thereby promoting angiogenesis. An upregulated circ_0010729 sponges miR-186 and inhibit the miR-186 mediated degradation of HIF-1α thus promoting angiogenesis. Circ-MYLK serves as a decoy for miR-29a and promotes the stability of VEGF resulting in angiogenesis.
